# Chloramphenicol
KEGG drug group DG00399

Class:
  Antibacterial
  DG01576  Amphenicol type antibacterial

Members:
  D00104  Chloramphenicol (JP19/USP/INN)  <JP>
  D01072  Chloramphenicol palmitate (JP19/USP)
  D02185  Chloramphenicol sodium succinate (JP19/USP)  <JP/US>
  D07674  Chloramphenicol stearate
  D07675  Chloramphenicol succinate
  D03461  Chloramphenicol pantothenate complex (USAN/INN)

Comment:
  ATC code: D06AX02 D10AF03 G01AA05 J01BA01 S01AA01 S02AA01 S03AA08
